Signalling pathways downstream of CCK‐8s in pancreatic beta cells
Different downstream signalling of CCK1 receptors regulates distinct functions of CCK in pancreatic beta cells. Shang‐lei Ning, et al. Br J Pharmacol. 2015 Nov;172(21):5050-5067. PMC4687794, F7

Diagram of the signalling pathways downstream of CCK‐8s in pancreatic beta cells. CCK‐8s binds to CCK1 receptors on the plasma membrane of pancreatic beta cells, promoting the formation of complexes of CCK1 receptor‐Gq and CCK1 receptor‐Gs. Activation of Gq produces IP3, which induces intracellular calcium release and is critical for insulin secretion. At the same time, CCK1 receptors activate Gs and increases intracellular cAMP. cAMP activates PKA and Epac, leading to the translocation of phosphorylated ERK2 into the nucleus. The Gs‐mediated pathway also underlies the regulation of CCK‐8s‐induced insulin secretion in high glucose condition. In addition to Gq and Gs, CCK1 receptors also form complexex with β‐arrestin‐1. The CCK1 receptor‐β‐arrestin‐1 complex is responsible for the long‐term cytosol ERK activation and initiates the ERK‐pRSK90‐Bad‐Caspase‐3 anti‐apoptotic pathway. The interplay between β‐arrestin‐1 and the Gspathway is required for efficient insulin secretion.

Possible Mus musculus genes, matched automatically to the figure's text: Cckar, Bad, Irs2
